Source: MetaCyc pathway diagram

Processes:
1. H2O + 3 malonyl-CoA + 4-coumaroyl-CoA + 2 H+ => 3 CO2 + p-coumaroyltriacetate + 4 coenzyme A
   catalysed by: polyketide type III synthase; p-coumaroyltriacetic acid synthase
2. p-coumaroyltriacetate => p-coumaroyltriacetic acid lactone + H2O
3. H+ + 2 malonyl-CoA + 4-coumaroyl-CoA => 2 CO2 + 3 coenzyme A + bis-noryangonin
   catalysed by: CHS_H1; styrylpyrone synthase; chalcone synthase
4. 4-coumaroyl-CoA + 3 H+ + 3 malonyl-CoA => 4 coenzyme A + trans-resveratrol + 4 CO2
   catalysed by: trihydroxystilbene synthase; trihydroxystilbene synthase (inhibited by p-chloromercuribenzoate); trihydroxystilbene synthase I

This is the pathway resveratrol biosynthesis

Identifier: PWY-84
